trehalose 2 sulfate (cpd16051) in ModelSEED biochemistry

formula C12H21O14S, charge -1, mass 421.0

BiGG tres

Formed in:
- 3-phosphoadenylylsulfate + TRHL <=> Adenosine 3-5-bisphosphate + H+ + trehalose 2 sulfate (rxn10671)
Consumed in:
- 4 H+ + Palmitate + hepta-methyl triacontanoic acid (C30:0, plus 7 methyl branches) + 2 octa-methyl tetracontatricosanoic acid (C34:0, 8 methyl-branched carbons) + trehalose 2 sulfate <=> 4 H2O + sulfonated tetra-acyl trehalose (rxn10742)